MNXR198285: Adenine phosphoribosyltransferase

Reaction: 5-amino-1-(5-phospho-beta-D-ribosyl)imidazole-4-carboxamide (MNXM1103365) + diphosphate (MNXM11) = 5-phospho-alpha-D-ribose 1-diphosphate (MNXM1104453) + 5-amino-4-imidazolecarboxyamide (MNXM1371733)
Mass and charge balanced.
EC numbers: 2.4.2.7 (adenine phosphoribosyltransferase)

The same reaction in each source database:
- BiGG ADPT2 (Adenine phosphoribosyltransferase): 5-Phospho-alpha-D-ribose 1-diphosphate + C04051 = 5-Amino-1-(5-Phospho-D-ribosyl)imidazole-4-carboxamide + Diphosphate
- KEGG R04378 (1-(5'-phosphoribosyl)-5-amino-4-imidazolecarboxamide:pyrophosphate phosphoribosyltransferase): 1-(5'-Phosphoribosyl)-5-amino-4-imidazolecarboxamide + Diphosphate <=> 5-Amino-4-imidazolecarboxyamide + 5-Phospho-alpha-D-ribose 1-diphosphate
- Rhea 31135: 5-amino-1-(5-phospho-beta-D-ribosyl)imidazole-4-carboxamide + diphosphate = 5-amino-4-imidazolecarboxyamide + 5-phospho-alpha-D-ribose 1-diphosphate
- ModelSEED rxn03039 (1-(5'-Phosphoribosyl)-5-amino-4-imidazolecarboxamide:pyrophosphate phosphoribosyltransferase; 1-(5'-Phosphoribosyl)-5-amino-4-imidazolecarboxamide:pyrophosphate; 5-amino-4-imidazolecarboxamide phosphoribosyltransferase; R04378; phosphoribosyltransferase): PPi + H+ + AICAR = PRPP + 5-Amino-4-imidazolecarboxyamide
